Class: nuclear hormone receptor

Ligands:
Endogenous: 15-deoxy-Δ-12,14-prostaglandin J2 (agonist, full agonist, selective; pIC50 6.3; human; PMID 9113987, 8521498, 9514791, 11955950, 16198309)
Endogenous: linoleic acid (agonist, full agonist, non-selective; pKd 5.3; human; PMID 11301062, 14717706)
Approved drug: chiglitazar (agonist; pEC50 7.1; human; PMID 16751799)
Approved drug: diclofenac (agonist, partial agonist; unknown; PMID 14646253)
Approved drug: ibuprofen (agonist, full agonist, non-selective; unknown; PMID 11755111, 14646253)
Approved drug: indomethacin (agonist, partial agonist, non-selective; pKd 7.4; human; PMID 11301062, 9013583)
Approved drug: mesalazine (agonist, full agonist, non-selective; pIC50 1.8; human; PMID 15824083)
Approved drug: pioglitazone (agonist, full agonist, selective; pIC50 6.2; human; PMID 9836620, 11095972, 9454824)
Approved drug: rosiglitazone (agonist, selective; pKi 6.9; human; PMID 11720854)
Approved drug: rosiglitazone (agonist, full agonist, selective; pKd 7.4; human; PMID 9836620, 9013583, 9454824)
Approved drug: saroglitazar (agonist; pEC50 8.5; human; PMID 32339855)
Approved drug: seladelpar (agonist; pEC50 6.0; human; PMID 17524639)
Approved drug: troglitazone (agonist, full agonist, selective; pIC50 6.3; human; PMID 9836620, 9454824)
Approved drug: troglitazone (agonist, full agonist, selective; pKi 5.8; human; PMID 8828476)
Approved drug: zafirlukast (agonist; pEC50 5.6; human; PMID 29878767)
Approved drug: bexarotene (antagonist; pIC50 5.5; human; PMID 26451138)
Approved drug: diclofenac (antagonist, selective; pKi 6.2; human; PMID 11752200)
(R)-16 [PMID: 32267688] (agonist, selective; pEC50 8.8; human; PMID 32267688)
AD-5061 (agonist, full agonist, non-selective; pIC50 7.7; human; PMID 11095972, 15219816)
AD5075 (agonist, full agonist; pKi 7.7; human; PMID 10037770, 12554792)
BADGE (agonist, full agonist; pKd 4.0; human; PMID 11030710, 10636887)
COOH (agonist, full agonist; unknown; PMID 14600074, 12540599)
DRF 2519 (agonist, full agonist; unknown; PMID 15140637)
FMOC-L-Leucine (agonist, partial agonist; pKi 6.0; human; PMID 11684010)
GW0072 (agonist, partial agonist, selective; pIC50 7.0; human; PMID 10339548)
GW1929 (agonist, full agonist, selective; pKi 8.8; human; PMID 10389847)
GW2331 (agonist, full agonist; pKd 6.5; unknown; PMID 9113987)
GW409544 (agonist, full agonist, non-selective; pEC50 9.6; human; PMID 15293980, 11698662)
GW7845 (agonist, full agonist, selective; pKi 8.4; human; PMID 9836620, 9836622)
GW9578 (agonist, full agonist, non-selective; pEC50 6.0; human; PMID 11354382)
L-165461 (agonist, full agonist; pKi 7.8; human; PMID 10037770)
L-764406 (agonist, partial agonist, selective; pIC50 7.2; human; PMID 10075686)
L-783483 (agonist, full agonist; pKi 7.8; human; PMID 10037770)
L-796449 (agonist, full agonist; pKi 8.7; human; PMID 10037770)
LG100754 (agonist, full agonist, non-selective; human; PMID 11463859, 11877384)
LY-465608 (agonist, full agonist, non-selective; pIC50 6.3; human; PMID 11405642)
LY-510929 (agonist, full agonist, non-selective; pIC50 8.0; human; PMID 3071214, 15115385)
MDG 548 (agonist, selective; pEC50 6.7; human; PMID 22582973)
MK-0767 (agonist, full agonist, non-selective; pEC50 7.0; human; PMID 15120604)
MK-0767 (agonist, full agonist, non-selective; pKd 6.5; human; PMID 9836514, 10403814)
MRL20 (agonist, partial agonist, selective; pIC50 8.7; human; In vitro hPPARγ binding; PMID 15603954)
MRL24 (agonist, partial agonist; pIC50 9.0; human; In vitro hPPARγ binding; PMID 15603954)
PAT5A (agonist, partial agonist; pKd 6.3; human; PMID 12730351, 11092504)
SB-219993 (agonist, full agonist, selective; pIC50 5.5; human; PMID 9454824)
SB-219994 (agonist, full agonist; pIC50 8.7; human; PMID 9454824)
TZD18 (agonist, full agonist, non-selective; pIC50 7.2; human; PMID 14701675)
VCE-004.3 (agonist; pIC50 5.5; human; PMID 30033591)
[125I]SB-236636 (agonist, full agonist, selective; pKd 7.1; human; PMID 9454824)
[3H]AD5075 (agonist, full agonist; pKi 7.7; human; PMID 8828476)
[3H]GW2331 (agonist, full agonist; pKd 6.5; unknown; PMID 9113987)
bardoxolone (agonist, partial agonist, selective; pKi 8.0; human; PMID 11043571)
ciglitazone (agonist, full agonist, selective; pEC50 4.6; human; PMID 9836620)
edaglitazone (agonist, selective; pEC50 7.4; human; PMID 22489042)
farglitazar (agonist, partial agonist; pKd 7.5; human; PMID 9836620, 14717706)
lanifibranor (agonist; pEC50 6.7; human; PMID 29446942)
nTzDpa (agonist, partial agonist, selective; pIC50 6.5; human; PMID 12554792)
netoglitazone (agonist, full agonist, selective; pKd 6.3; human; PMID 9830009)
ragaglitazar (agonist, full agonist, non-selective; pIC50 7.0; human; PMID 12672231, 12970088, 15655531)
reglitazar (agonist, full agonist, non-selective; pEC50 7.1; human; PMID 9932726)
tagitinin A (agonist; pIC50 4.3; human; PMID 22424975)
tirotundin (agonist; pIC50 4.6; human; PMID 22424975)
triple modulator 10 [PMID: 29878767] (agonist, partial agonist; pEC50 6.5; human; PMID 29878767)
BADGE (antagonist, selective; pKi 4.0; human; PMID 10636887)
CDDO-Me (antagonist, selective; pKi 6.9; human; PMID 11043571)
GW9662 (antagonist, irreversible inhibition, selective; pIC50 8.1; human; PMID 12022867)
T0070907 (antagonist, selective; pKi 9.0; human; PMID 11877444)
resveratrol (antagonist; pKd 5.8; human; PMID 24796862)
compound 10 [O'Mahony et al., 2022] (binding; pIC50 7.6; human)

Target: Peroxisome proliferator-activated receptor-γ
Family: 1C. Peroxisome proliferator-activated receptors
Genes: human PPARG; mouse Pparg; rat Pparg